A KEGG ortholog group

Pathways
Oxidative phosphorylation (map00190)
ATP-dependent chromatin remodeling (map03082)

Functional classification
KEGG Orthology (KO) > Brite Hierarchies > Protein families: genetic information processing > Chromosome and associated proteins
Enzymes > 3. Hydrolases > 3.6  Acting on acid anhydrides > 3.6.1  In phosphorus-containing anhydrides > 3.6.1.1  inorganic diphosphatase
Chromosome and associated proteins > Eukaryotic type > Chromatin remodeling factors > NuRF complex (fruit fly)

The ortholog described above: nucleosome-remodeling factor 38 kDa subunit
KEGG ortholog K11726
Symbol: NURF38
EC: 3.6.1.1

Genes in model organisms
Drosophila melanogaster (fruit fly): Nurf-38
Caenorhabditis elegans (nematode): pyp-1

Cross-references
GO: 0004427

References
Gdula DA et al. Inorganic pyrophosphatase is a component of the Drosophila nucleosome remodeling factor complex. Genes Dev 12:3206-16 (1998) PMID:9784495
